# ETV4 (ETS variant transcription factor 4)

Organism: Homo sapiens
Source: HTRIdb
Content: experimentally verified transcription factor binding to human genes, grouped by technique and paper

Chromatin Immunoprecipitation, PMID 19129951 (1):
- VEGFA (vascular endothelial growth factor A)

Electrophoretic Mobility Shift Assay, PMID 15611127 (1):
GALT

Electrophoretic Mobility Shift Assay, PMID 8206588 (1):
- AGTR1 (angiotensin II receptor type 1)
